Sermorelin (INN)
KEGG drug D08509
Also called: Geref (TN)

## Properties
* Formula: C149H246N44O42S
* Exact mass: 3355.8187
* Mol weight: 3357.89
* Type: Peptide
* Sequence: Tyr Ala Asp Ala Ile Phe Thr Asn Ser Tyr Arg Lys Val Leu Gly Gln Leu Ser Ala Arg Lys Leu Leu Gln Asp Ile Met Ser Arg

## Efficacy
* Diagnostic (pituitary function determination), Growth hormone releasing hormone receptor agonist

## Targets
* GHRHR

## Pathways of the targets
* Neuroactive ligand-receptor interaction (hsa04080)

## Classification
* Anatomical Therapeutic Chemical (ATC) classification > H SYSTEMIC HORMONAL PREPARATIONS, EXCL. SEX HORMONES AND INSULINS > H01 PITUITARY AND HYPOTHALAMIC HORMONES AND ANALOGUES > H01A ANTERIOR PITUITARY LOBE HORMONES AND ANALOGUES > H01AC Somatropin and somatropin agonists > H01AC04 Sermorelin
* Anatomical Therapeutic Chemical (ATC) classification > V VARIOUS > V04 DIAGNOSTIC AGENTS > V04C OTHER DIAGNOSTIC AGENTS > V04CD Tests for pituitary function > V04CD03 Sermorelin
* Target-based classification of drugs > G Protein-coupled receptors > Secretin receptor family > Growth hormone-releasing hormone > GHRHR

## Comment
* Growth hormone releasing hormone (GH-RH) analog
* ATC code: H01AC04 V04CD03
* Chemical structure group: DG00494

## Cross-references
* CAS: 86168-78-7
* PubChem: 96025194
